Text mining of the figure suggests these Homo sapiens genes: PTEN, PDK1, TSC2, RHEB, HIF1A

Caption: mTOR signaling. A simplified schematic of the PI3K/Akt/mTOR signaling pathway, selected integrating pathways, and some of their key effector functions. RTK: receptor tyrosine kinase; PI3K: phosphoinositide-3-kinase; PTEN: phosphatase and tensin homolog; PDK1: phosphoinositide-dependent kinase-1; mTORC2: mammalian target of rapamycin complex 2; MAPK: mitogen-activated protein kinase; TSC2: tuberous sclerosis complex 2; mTORC1: mammalian target of rapamycin complex 1 (mTOR); p70S6K: p70 S6 kinase; rS6: ribosomal S6; 4EBP1: eukaryotic initiation factor 4E-binding protein 1; HIF1α: hypoxia inducible factor 1 alpha; VEGF: vascular endothelial growth factor; ATG: autophagy related protein.
Paper: mTOR, metabolism, and the immune response in HPV-positive head and neck squamous cell cancer. Joseph D. Coppock, et al. World J Otorhinolaryngol Head Neck Surg. 2016 Jun;2(2):76-83. PMC5698505, F3
Pathway figure: mTOR signaling
